fructosyl amine oxidase (fructosamine-forming)
EC 1.5.3.26
Class: Oxidoreductases > Acting on the CH-NH group of donors > With oxygen as acceptor
Systematic name: N-(1-deoxy-D-fructos-1-yl)amine:oxygen oxidoreductase (fructosamine-forming)

Reaction
an N-(1-deoxy-D-fructos-1-yl)amine + O2 + H2O = (1-deoxy-D-fructos-1-yl)amine + an aldehyde + H2O2

Reactions in KEGG
N-(1-Deoxy-D-fructos-1-yl)amine + Oxygen + H2O <=> (1-Deoxy-D-fructos-1-yl)amine + Aldehyde + Hydrogen peroxide (R13027)

Substrates
N-(1-deoxy-D-fructos-1-yl)amine; O2; H2O

Products
(1-deoxy-D-fructos-1-yl)amine; aldehyde; H2O2

Comment
Reducing sugars such as glucose react with amino groups in proteins via the spontaeous Maillard reaction, forming an unstable product that undergoes spontaneous rearrangement to a keto amine compound. These reactions are known as glycation reactions, and the stable products are known as Amadori products. This enzyme, characterized from a Pseudomonas sp. strain, cleaves the Amadori products at the alkylamine bond. All other known fructosyl amine oxidases cleave the ketoamine bond (cf. EC 1.5.3.25, fructosyl amine oxidase (glucosone-forming)).

History
EC 1.5.3.26 created 2022

References
Gerhardinger C et al. Novel degradation pathway of glycated amino acids into free fructosamine by a Pseudomonas sp. soil strain extract. J Biol Chem 270:218-24 (1995) PMID:7814378
Saxena AK et al. Purification and characterization of a membrane-bound deglycating enzyme (1-deoxyfructosyl alkyl amino acid oxidase, EC 1.5.3) from a Pseudomonas sp. soil strain. J Biol Chem 271:32803-9 (1996) PMID:8955117
Wu X and Monnier VM. Enzymatic deglycation of proteins. Arch Biochem Biophys 419:16-24 (2003) PMID:14568004
